Organism: Homo sapiens
Source: DisGeNet, disease

Members (2):
- TMC6, TMC8

Category: Epidermodysplasia Verruciformis